MNXR100153: Beta-galactosidase

Reaction: D-Galactose (MNXM1364488) + D-glucosyl-N-acylsphingosine (MNXM728863) = Galactosyl glucosyl ceramide (MNXM162474) + H2O (WATER)
Not balanced or not checked.

The same reaction in each source database:
- BiGG GLB1_cho (Beta-galactosidase): D-Galactose + D-glucosyl-N-acylsphingosine = H2O H2O + Galactosyl glucosyl ceramide
